DLG1: pathway-derived functional interactions
Reactome functional interaction network. Organism: Homo sapiens.

DLG1 acts on [activation] PIK3CA, PIK3R1.
DLG1 acts on [catalysis] HRAS, KRAS, NRAS.
DLG1 acts on and is acted on by [activation, catalysis, shared input] GRIA1.
DLG1 acts on and is acted on by [activation, catalysis] GRIA2.
DLG1 acts on and is acted on by [activation, shared input] GRIA3, GRIA4.
DLG1 is acted on by [activation] CDH1, CTNNA1, CTNNB1, CTNND1, PARD6A, PRKCZ.
DLG1 is acted on by [catalysis, same complex, shared input] CAMK2A, CAMK2B, CAMK2D, CAMK2G.
DLG1 is acted on by [catalysis] SRC.
DLG1 is functionally linked, without direction, to [same complex, same reaction] CALM3.
DLG1 is functionally linked, without direction, to [same complex, shared input] ACTN2, APBA1, APC, CASK, DLG4, GRIN1, GRIN2A, GRIN2B, KIF17, LIN7A, LIN7B, LIN7C, LRFN1, LRFN2, LRFN4, LRRC7, NEFL, NRCAM, RASGRF1, RASGRF2.
DLG1 is functionally linked, without direction, to [same complex] DLG3, GRIK2, NCALD.
DLG1 is functionally linked, without direction, to [shared input] AKAP5, CACNG2, CACNG3, CACNG4, CACNG8, EPB41L1, MDM2, MYO6.
DLG1 is inhibited by (-) [inhibition] ERBB4, NRG1.